Regulon: UreR regulon
Organism: Burkholderia cepacia AMMD
Source: RegPrecise 3
Regulator type: Transcription factor
Size: 4 genes in 2 operons
Method: comparative genomics reconstruction; positions are relative to the first gene's start codon
Regulator family: GntR/Others
Regulator locus tag: Bamb_0540
Regulog: UreR - Burkholderia

Regulated operons:
- ureR. Sites: ACTGGTAAGACCAGT at -204 (score 5.7); GCCGGTCAGACCGGC at -29 (score 4.9). Genes: ureR (Bamb_0540): Transcriptional regulator, GntR family.
- dctA-allH-ureH. Sites: GCCGGTCTGACCGGC at -231 (score 4.9); ACTGGTCTTACCAGT at -56 (score 5.7). Genes: dctA (Bamb_0541): C4-dicarboxylate transport protein; allH (Bamb_0542): Allantoicase (EC 3.5.3.4); ureH (Bamb_0543): Ureidoglycolate hydrolase (EC 3.5.3.19).
